# acetylsalicylic acid
Type: chemical
Organism: Homo sapiens
Identifier: CHEBI:15365

Targets:
1. acetylsalicylic acid (chemical) down-regulates PTGS1 by chemical inhibition. PMID 11809688
2. acetylsalicylic acid (chemical) down-regulates PTGS2 by chemical inhibition. PMID 11809688